Organism: Drosophila erecta (Fruit fly)

Member: Elongation factor G, mitochondrial, gene mEFG1, UniProt B3N6A5
  Location: Mitochondrion
  Function: Mitochondrial GTPase that catalyzes the GTP-dependent ribosomal translocation step during translation elongation. During this step, the ribosome changes from the pre-translocational (PRE) to the post-translocational (POST) state as the newly formed A-site-bound peptidyl-tRNA and P-site-bound deacylated tRNA move to the P and E sites, respectively. Catalyzes the coordinated movement of the two tRNA molecules, the mRNA and conformational changes in the ribosome. Essential during development as it acts as a retrograde signal from mitochondria to the nucleus to slow down cell proliferation if mitochondrial energy output is low (By similarity).
  Evidence for the pathway: by sequence model

Pathway: polypeptide chain elongation (protein biosynthesis) in Drosophila erecta (Fruit fly).
